EIF4H: pathway-derived functional interactions
Reactome functional interaction network. Organism: Homo sapiens.

EIF4H is acted on by [activation, shared input] EIF5.
EIF4H is acted on by [catalysis, same complex, shared input] EIF4A1, EIF4A2.
EIF4H is functionally linked, without direction, to [same complex, shared input] EIF1AX, EIF2S1, EIF2S2, EIF2S3, EIF3A, EIF3B, EIF3C, EIF3D, EIF3E, EIF3F, EIF3G, EIF3H, EIF3I, EIF3J, EIF3K, EIF3L, EIF3M, EIF4B, EIF4E, EIF4G1, FAU, PABPC1, RPL13A, RPS10, RPS11, RPS12, RPS13, RPS14, RPS15, RPS15A, RPS16, RPS17, RPS18, RPS19, RPS2, RPS20, RPS21, RPS23, RPS24, RPS25, RPS26, RPS27, RPS27A, RPS28, RPS29, RPS3, RPS3A, RPS4X, RPS4Y1, RPS5, RPS6, RPS7, RPS8, RPS9, RPSA.